(+)-epi-isozizaene + 2 reduced [2Fe-2S]-[ferredoxin] + O2 + 2 H(+) = (5R)-albaflavenol + 2 oxidized [2Fe-2S]-[ferredoxin] + H2O
Rhea reaction RHEA:25984

Left side:
- (+)-epi-isozizaene: CHEBI:51458; formula C15H24, charge 0; SMILES CC1=C2CC[C@H](C)[C@]23CC[C@@H](C3)C1(C)C
- O2 [dioxygen]: CHEBI:15379; formula O2, charge 0; SMILES O=O
- 2 x reduced [2Fe-2S]-[ferredoxin]: GENERIC:10001; reactive part [2Fe-2S](1+) (CHEBI:33738)
- 2 x H(+) [hydron]: CHEBI:15378; formula H, charge 1; SMILES [H+]
Right side:
- (5R)-albaflavenol: CHEBI:51479; formula C15H24O, charge 0; SMILES CC1=C2[C@H](O)C[C@H](C)[C@]23CC[C@@H](C3)C1(C)C
- H2O [water]: CHEBI:15377; formula H2O, charge 0; SMILES O
- 2 x oxidized [2Fe-2S]-[ferredoxin]: GENERIC:10000; reactive part [2Fe-2S](2+) (CHEBI:33737)
Reaction SMILES (left to right): [H][C@]12CC[C@]3(C1)/C(=C(/C)C2(C)C)CC[C@@H]3C.S1[Fe]S[Fe+]1.S1[Fe]S[Fe+]1.O=O.[H+].[H+]>>[H][C@]12CC[C@]3(C1)/C(=C(/C)C2(C)C)[C@H](O)C[C@@H]3C.S1[Fe+]S[Fe+]1.S1[Fe+]S[Fe+]1.[H]O[H]
Status: approved, chemically balanced.
Cross-references: MetaCyc RXN-9351; KEGG R08853
Comment: RHEA:25984 part of RHEA:32439 (case 2).

Enzymes curated in Swiss-Prot (1 proteins, 1 organisms):
- Streptomyces coelicolor (strain ATCC BAA-471 / A3(2) / M145): SCO5223, Bifunctional albaflavenone monooxygenase/terpene synthase (Q9K498; physiological direction left-to-right; experimental; PMID:18234666)

Literature: PMID:18234666
